A summary schematic of the lansoprazole-induced AhR/Cyp1a1/Nrf2 pathway in the liver
Nrf2-Inducing Anti-Oxidation Stress Response in the Rat Liver - New Beneficial Effect of Lansoprazole. Yasunobu Yamashita, et al. PLoS One. 2014;9(5):e97419. PMC4028208, F9

A summary schematic of the lansoprazole-induced AhR/Cyp1a1/Nrf2 pathway in the liver. XRE, xenobiotic response elements; ARE, antioxidant response element.

Possible Homo sapiens genes, matched automatically to the figure's text: AHR, CYP1A1, UGT1A6
Possible Mus musculus genes, matched automatically to the figure's text: Ahr, Cyp1a1, 106821731
